Organism: Escherichia coli K-12 MG1655
General function: Coenzyme transport and metabolism
Specific function: Is the sulfur donor in the synthesis of the thiazole phosphate moiety of thiamine phosphate

Reactions:
Adenosine triphosphate + Dehydroglycine + 1-Deoxy-D-xylulose 5-phosphate + Hydrogen ion + IscS with bound sulfur + NADPH => 4-Methyl-5-(2-phosphoethyl)-thiazole + Adenosine monophosphate + Carbon dioxide + 2 Water + IscS sulfur acceptor protein + NADP + Pyrophosphate

Metabolites:
1-Deoxy-D-xylulose 5-phosphate; 4-Methyl-5-(2-phosphoethyl)-thiazole; Adenosine monophosphate; Adenosine triphosphate; Carbon dioxide; Dehydroglycine; Hydrogen ion; NADP; NADPH; Pyrophosphate; Water

Gene Ontology:
Process: cellular metabolic process; metabolic process; sulfur metabolic process

References:
PMID 8265357, PMID 9278503, PMID 16738553, PMID 10082377, PMID 16388576, PMID 9632726, PMID 8432721, PMID 11135670, PMID 11438688

Protein: Sulfur carrier protein ThiS (thiS, b4407, UniProt O32583); also called Thiamine biosynthesis protein ThiS